Organism: Escherichia coli K-12 MG1655
Source: EcoCyc 27.1

Reactions in order:
1. S-adenosyl-L-methionine + demethylmenaquinol-8 => menaquinol-8 + H+ + S-adenosyl-L-homocysteine (EC 2.1.1.163)
   enzyme: demethylmenaquinone methyltransferase, encoded by ubiE (b3833); evidence: experimental, PMID 9045837

Genes (1): ubiE

The pathway described above is: menaquinol-8 biosynthesis

Identifier: MENAQUINONESYN-PWY
Synonyms: vitamin K2 biosynthesis I; menaquinone-8 biosynthesis
Pathway class: Menaquinol Biosynthesis
Part of: superpathway of chorismate metabolism; superpathway of menaquinol-8 biosynthesis I
Linked pathways: demethylmenaquinol-8 -> demethylmenaquinol-8 biosynthesis I; demethylmenaquinone-8 -> demethylmenaquinol-8 biosynthesis I
Evidence: experimental

Summary:
The menaquinone biosynthesis pathway supplies two of the three major quinones in E. coli, demethylmenaquinone (DMK) and menaquinone (MK). The third major quinone, ubiquinone (Q), is synthesized from the same precursor, chorismate, but using a different pathway (see superpathway of ubiquinol-8 biosynthesis (early decarboxylation)). All three quinones function as electron carriers within the cytoplasmic membrane, and each is required for respiration using different, although overlapping subsets of final electron acceptors. Menaquinone is also known as vitamin K2, because it is an essential nutrient that can not be synthesized by mammals.

Reviews: [PMID 11153266, 6127606]
